# Glutathione S-transferase P (gene GSTP1, UniProt P28801, BMDBP01269)

Organism: Bos taurus
Type: enzyme
EC: 2.5.1.18
General function: Posttranslational modification, protein turnover, chaperones
Specific function: Conjugation of reduced glutathione to a wide number of exogenous and endogenous hydrophobic electrophiles. Regulates negatively CDK5 activity via p25/p35 translocation to prevent neurodegeneration (By similarity).

## Associated metabolites
Glutathione